5 reactions in ModelSEED biochemistry, ordered through shared intermediates.

1. rxn25921 | RXN-9902.c | O2 + 5-Chloro-3-methylcatechol => 2 H+ + 4-chloro-2-methyl-cis,cis-muconate
2. rxn25923 | RXN-9904.c | 4-chloro-2-methyl-cis,cis-muconate <=> Cl- + 2-methyl-trans-dienelactone
3. rxn25924 | RXN-9905.c | H+ + 4-chloro-2-methyl-cis,cis-muconate => 3-chloro-5-methyl-muconolactone
4. rxn41868 | unnamed reaction | 3-chloro-5-methyl-muconolactone <=> H+ + Cl- + 2-methyl-trans-dienelactone
5. rxn45234 | unnamed reaction | 3-chloro-5-methyl-muconolactone <=> H+ + Cl- + 2-methyl-cis-dienelactone

Name of this MetaCyc pathway: 5-chloro-3-methyl-catechol degradation
Classes: Chloroaromatic Compound Degradation; Chlorinated Compound Degradation; Aromatic Compound Degradation; Degradation/Utilization/Assimilation